Depiction of key proteins targeted by CRLs during cell cycle progression
Regulation of cell cycle drivers by Cullin-RING ubiquitin ligases. Sang-Min Jang, et al. Exp Mol Med. 2020 Oct;52(10):1637-1651. PMC8080560, F2

CDK complexes drive cell cycle progression. CDK levels remain stable throughout the cell cycle phases, whereas fluctuations in the levels of CDK activators (CDC25A/B and cyclins) and inhibitors (p21, p27, and p57) cause changes in CDK activities. Thus, CRL-mediated destruction of CDK-regulating proteins allows the disassembly and assembly of different cyclin-CDK complexes in the cell cycle phases (transfer from the CDK2-Cyclin E complex in S phase to CDK2-Cyclin A in G2 phase and from CDK1-Cyclin in G2 phase to CDK1-Cyclin B in M phase). CRLs also control cell cycle progression by the degradation of pocket proteins such as RB and p130, in turn promoting the activation of E2F transcription factors and the expression of genes needed for subsequent phases of the cell cycle, including EMI1, Cyclin A, and Cyclin E. In late S, E2Fs are targeted for destruction by CRL1, promoting cell cycle progression to G2 while preventing premature S-phase entry. Substrates targeted by CRLs are symbolized with green inhibition symbols. CRLs with superscripts denote the specific CRL-receptor complexes involved is a particular pathway. The “+” sign denotes CDK activation by CDC24A/B (by dephosphorylation).

Candidate Homo sapiens genes, from OCR of the figure and alias matching: CDK6, CDK4, CDK1, FOXM1, CDK2
Candidate Mus musculus genes, from OCR of the figure and alias matching: Crl1, Cdk6, Cdk4, Cdk1, Foxm1, Cdk2
